CNE1 (SGD:S000000054)
Organism: Saccharomyces cerevisiae S288C
Type: Gene Ontology causal activity model

Annotated activities:
- CNE1 acts in ERAD pathway [mutant phenotype: PMID 7814381]
- CNE1 acts in protein folding [mutant phenotype: PMID 15173200]
- CNE1 has obsolete unfolded protein binding [mutant phenotype: PMID 15173200]
- CNE1 has protein binding; input MPD1 [physical interaction: PMID 16002399]
- CNE1 has protein binding; input EPS1 [physical interaction: PMID 16002399]
Other statements:
- CNE1 (located in endoplasmic reticulum membrane) [direct assay: PMID 7814381]
- CNE1 (located in endoplasmic reticulum) [high throughput direct assay: PMID 26928762]